allopregnan-20 alpha-ol-3-one
Homo sapiens, Comparative Toxicogenomics Database, MeSH C028952

Interactions in context:
- AKR1C3 protein results in increased chemical synthesis of allopregnan-20 alpha-ol-3-one (PMID 25463305)
- SRD5A1 protein results in increased chemical synthesis of allopregnan-20 alpha-ol-3-one (PMID 25463305)
